Caption: Proposed pathway for the formation of 18. M.S. =molecular sieves.
Paper: Synthesis of (−)-Okilactomycin by a Prins-Type Fragment-Assembly Strategy. Jason M. Tenenbaum, et al. Angew Chem Int Ed Engl. ;50(26):5892-5895. PMC3219920, SF4
Pathway figure: Proposed pathway for the formation of 18
